Pathway figure: Wnt3a binds to Fz7 and cross-activate the IGF-1-PI3k-Akt pathway inducing initial axonal outgrowth and neuronal polarization
Paper: Wingless-type family member 3A triggers neuronal polarization via cross-activation of the insulin-like growth factor-1 receptor pathway. María E. Bernis, et al. Front Cell Neurosci. 2013;7:194. PMC3829478, Figure 9
Text mining of the figure suggests these Homo sapiens genes: WNT3A, WNT3, IGF1R, FZD7

Caption: Wnt3a binds to Fz7 and cross-activate the IGF-1-PI3k-Akt pathway inducing initial axonal outgrowth and neuronal polarization. Challenging with 1.35 nM Wnt3a resulted in a polarized distribution of active (phosphorylated) IGF-1r and phosphorylated p85, the PI3k regulatory subunit, to one neurite of cells in stage 2 (see Figure ).
